One subsystem of Haecon_GEMv05, a genome-scale metabolic model of Haemonchus contortus: 20 reactions and 9 genes.

1. MAR02190, EC 2.3.1.199
   H+ + malonyl-CoA + palmitoyl-CoA => 3-oxooctadecanoyl-CoA + CO2 + CoA  (cytosol)
   Genes: V3C99_002801 or V3C99_007688 or V3C99_008382 or V3C99_008516 or V3C99_009904
   Evidence: PMID 16564093, 19505953, 17583696, 12032166, 11567032

2. 3-hydroxyoctadecanoyl-CoA:NADP+ oxidoreductase, EC 1.1.1.330
   3-oxooctadecanoyl-CoA + H+ + NADPH => 3-hydroxyoctadecanoyl-CoA + NADP+  (cytosol)
   Genes: V3C99_001435
   Evidence: PMID 10479480, 12482854

3. MAR02193, EC 4.2.1.134
   3-hydroxyoctadecanoyl-CoA => (2E)-octadecenoyl-CoA + H2O  (cytosol)
   Genes: V3C99_000500 or V3C99_017723
   Evidence: PMID 16564093, 4379659

4. octadecanoyl-CoA:NADP+ trans-2-oxidoreductase, EC 1.3.1.93
   (2E)-octadecenoyl-CoA + H+ + NADPH => NADP+ + stearoyl-CoA  (cytosol)
   Genes: V3C99_012046
   Evidence: PMID 12482854, 10479480

5. MAR02201, EC 2.3.1.199
   H+ + malonyl-CoA + stearoyl-CoA => 3-oxoeicosanoyl-CoA + CO2 + CoA  (cytosol)
   Genes: V3C99_002801 or V3C99_007688 or V3C99_008382 or V3C99_008516 or V3C99_009904
   Evidence: PMID 10479480

6. MAR02202, EC 1.1.1.330
   3-oxoeicosanoyl-CoA + H+ + NADPH => 3-hydroxyeicosanoyl-CoA + NADP+  (cytosol)
   Genes: V3C99_001435
   Evidence: PMID 10479480

7. MAR02203, EC 4.2.1.134
   3-hydroxyeicosanoyl-CoA => (2E)-eicosenoyl-CoA + H2O  (cytosol)
   Genes: V3C99_000500 or V3C99_017723
   Evidence: PMID 10479480

8. MAR02204, EC 1.3.1.93
   (2E)-eicosenoyl-CoA + H+ + NADPH => eicosanoyl-CoA + NADP+  (cytosol)
   Genes: V3C99_012046
   Evidence: PMID 10479480

9. MAR02205, EC 2.3.1.199
   eicosanoyl-CoA + H+ + malonyl-CoA => 3-oxodocosanoyl-CoA + CO2 + CoA  (cytosol)
   Genes: V3C99_002801 or V3C99_007688 or V3C99_008382 or V3C99_008516 or V3C99_009904
   Evidence: PMID 10479480, 19826053

10. MAR02208, EC 1.1.1.330
   3-oxodocosanoyl-CoA + H+ + NADPH => 3-hydroxydocosanoyl-CoA + NADP+  (cytosol)
   Genes: V3C99_001435
   Evidence: PMID 10479480

11. MAR02209, EC 4.2.1.134
   3-hydroxydocosanoyl-CoA => (2E)-docosenoyl-CoA + H2O  (cytosol)
   Genes: V3C99_000500 or V3C99_017723
   Evidence: PMID 10479480

12. MAR02210, EC 1.3.1.93
   (2E)-docosenoyl-CoA + H+ + NADPH => docosanoyl-CoA + NADP+  (cytosol)
   Genes: V3C99_012046
   Evidence: PMID 10479480

13. MAR02211, EC 2.3.1.199
   docosanoyl-CoA + H+ + malonyl-CoA => 3-oxotetracosanoyl-CoA + CO2 + CoA  (cytosol)
   Genes: V3C99_002801 or V3C99_007688 or V3C99_008382 or V3C99_008516 or V3C99_009904
   Evidence: PMID 10479480

14. MAR02212, EC 1.1.1.330
   3-oxotetracosanoyl-CoA + H+ + NADPH => 3-hydroxytetracosanoyl-CoA + NADP+  (cytosol)
   Genes: V3C99_001435
   Evidence: PMID 10479480

15. MAR02213, EC 4.2.1.134
   3-hydroxytetracosanoyl-CoA => (2E)-tetracosenoyl-CoA + H2O  (cytosol)
   Genes: V3C99_000500 or V3C99_017723
   Evidence: PMID 10479480

16. MAR02214, EC 1.3.1.93
   (2E)-tetracosenoyl-CoA + H+ + NADPH => NADP+ + tetracosanoyl-CoA  (cytosol)
   Genes: V3C99_012046
   Evidence: PMID 10479480

17. MAR02215, EC 2.3.1.199
   H+ + malonyl-CoA + tetracosanoyl-CoA => 3-oxohexacosanoyl-CoA + CO2 + CoA  (cytosol)
   Genes: V3C99_002801 or V3C99_007688 or V3C99_008382 or V3C99_008516 or V3C99_009904
   Evidence: PMID 18728184, 16036915

18. MAR02217, EC 1.1.1.330
   3-oxohexacosanoyl-CoA + H+ + NADPH => 3-hydroxyhexacosanoyl-CoA + NADP+  (cytosol)
   Genes: V3C99_001435

19. MAR02218, EC 4.2.1.134
   3-hydroxyhexacosanoyl-CoA => (2E)-hexacosenoyl-CoA + H2O  (cytosol)
   Genes: V3C99_000500 or V3C99_017723

20. MAR02219, EC 1.3.1.93
   (2E)-hexacosenoyl-CoA + H+ + NADPH => hexacosanoyl-CoA + NADP+  (cytosol)
   Genes: V3C99_012046

Genes: V3C99_002801, V3C99_007688, V3C99_008382, V3C99_008516, V3C99_009904, V3C99_001435, V3C99_000500, V3C99_017723, V3C99_012046

Subsystem: Fatty acid elongation (even-chain)